3-hydroxy-5-methoxybiphenyl (cpd36036) in ModelSEED biochemistry

formula C13H12O2, charge 0, mass 200.237; SMILES COc1cc(O)cc(-c2ccccc2)c1; InChIKey MFGGGJCBWVBPEO-UHFFFAOYSA-N

Synonyms: 5-methoxy-3-biphenylol

MetaCyc CPD-18574

Formed in:
- S-Adenosyl-L-methionine + 3,5-Dihydroxybiphenyl <=> S-Adenosyl-homocysteine + H+ + 3-hydroxy-5-methoxybiphenyl (rxn46163)
Consumed in:
- O2 + Reduced flavin + 3-hydroxy-5-methoxybiphenyl <=> H2O + H+ + Flavin + noraucuparin (rxn47097)